CXCR2: innate immunity interactions
Curated in InnateDB. Organism: Homo sapiens.

BRF1 interacts with CXCR2 (physical association). coimmunoprecipitation, epithelial cell, embryonic kidney cell line, PMID 11170396
CXCL1 interacts with CXCR2 (physical association). experimental interaction detection, PMID 10216072; experimental interaction detection, PMID 8550564; biochemical, PMID 9195914; competition binding, kidney cell line, PMID 9126332; competition binding, T cell, T-lymphocyte cell line, PMID 12628493; competition binding, kidney cell line, PMID 12549928; competition binding, lymphocyte, chronic lymphocytic leukemia cell, PMID 7592830; competition binding, kidney cell line, PMID 8662882
CXCL1 physically interacts with CXCR2 (physical interaction). competition binding, embryonic kidney cell line, PMID 8702798
CXCL5 interacts with CXCR2 (physical association). biochemical, PMID 8702798; competition binding, T cell, PMID 9485196
CXCL5 physically interacts with CXCR2 (physical interaction). competition binding, embryonic kidney cell line, PMID 8702798
CXCL6 interacts with CXCR2 (physical association). competition binding, T cell, PMID 9485196
CXCR2 interacts with CXCR1 (physical association). anti tag coimmunoprecipitation, epithelial cell, embryonic kidney cell line, PMID 15946947
CXCR2 physically associates with CXCR2 (physical association). anti tag coimmunoprecipitation, epithelial cell, embryonic kidney cell line, PMID 15946947; affinity chromatography technology, PMID 12888558; anti tag coimmunoprecipitation, PMID 12888558
CXCR2 physically interacts with IL8 (physical interaction; IL8 dna). experimental interaction detection, PMID 10216072; biochemical, PMID 9725262; affinity chromatography technology, PMID 10206993; biochemical, PMID 9553055; biochemical, PMID 7559482; experimental interaction detection, PMID 8550564; biochemical, PMID 9195914; isothermal titration calorimetry, PMID 9464567; competition binding, embryonic kidney cell line, PMID 8702798; competition binding, T cell, PMID 9485196; pull down, PMID 9464567; surface plasmon resonance, PMID 22904195
Complex of 3 interactors (physical association). coimmunoprecipitation, epithelial cell, embryonic kidney cell line, PMID 11278485
Complex of 9 interactors (physical association). coimmunoprecipitation, myeloblast, promyelocytic leukemia cell line, PMID 21876773
GPRASP1 interacts with CXCR2 (physical association). pull down, PMID 15452121
GTF3A interacts with CXCR2 (physical association). coimmunoprecipitation, epithelial cell, embryonic kidney cell line, PMID 11170396; affinity chromatography technology, PMID 11170396
IL8 interacts with CXCR2 (physical association). competition binding, kidney cell line, PMID 8245475; competition binding, kidney cell line, PMID 9126332; competition binding, T cell, T-lymphocyte cell line, PMID 12628493; competition binding, lymphocyte, chronic lymphocytic leukemia cell, PMID 7592830; competition binding, kidney cell line, PMID 8662882; competition binding, fibroblast, kidney, PMID 19190236; scintillation proximity assay, PMID 23597562
IQGAP1 interacts with CXCR2 (physical association). coimmunoprecipitation, myeloblast, promyelocytic leukemia cell line, PMID 21876773
IQGAP1 physically interacts with CXCR2 (physical interaction). pull down, PMID 21876773
LASP1 interacts with CXCR2 (physical association). coimmunoprecipitation, epithelial cell, embryonic kidney cell line, PMID 20419088
LASP1 physically interacts with CXCR2 (physical interaction). pull down, PMID 20419088
PPBP interacts with CXCR2 (physical association). experimental interaction detection, PMID 8550564; biochemical, PMID 8702798; competition binding, kidney cell line, PMID 9126332
PPBP physically interacts with CXCR2 (physical interaction). competition binding, embryonic kidney cell line, PMID 8702798
ST13 interacts with CXCR2 (physical association). anti bait coimmunoprecipitation, neutrophil, peripheral blood, PMID 11751889; affinity chromatography technology, PMID 11751889